Alternate Carbon source in Escherichia coli SE15
Subsystem of iECSF_1327, a genome-scale metabolic model of Escherichia coli SE15. It holds 3 reactions and 5 genes.

1. D Galactosamine transport via PEPPyr  periplasm
   D Galactosamine [periplasm] + Phosphoenolpyruvate [cytosol] → D Galactosamine 6 phosphate [cytosol] + Pyruvate [cytosol]
   Genes: ECSF_2972 and ECSF_2976 and ECSF_2977 and ECSF_2978

2. N Acetyl D Galactosamine 6 phosphate isomerase, EC 5.3.1.-
   D Galactosamine 6 phosphate + H2O → Ammonium + D-Tagatose 6-phosphate  (cytosol)
   Genes: ECSF_2979

3. D Galactosamine 6 phosphate isomerase
   N Acetyl D galactosamine 6 phosphate + H2O → D Galactosamine 6 phosphate + Ammonium  (cytosol)
   Genes: ECSF_2979

Genes: ECSF_2979, ECSF_2972, ECSF_2976, ECSF_2977, ECSF_2978